myxol-2' fucoside (cpd22953) in ModelSEED biochemistry

formula C46H66O7, charge 0, mass 730.0; SMILES CC1=C(/C=C/C(C)=C/C=C/C(C)=C/C=C/C=C(C)/C=C/C=C(C)/C=C/C=C(C)/C=C/C(O[C@@H]2O[C@@H](C)[C@@H](O)[C@@H](O)[C@@H]2O)C(C)(C)O)C(C)(C)CC(O)C1; InChIKey MUCOHWBULSBLLZ-CSVPCJNNSA-N

MetaCyc CPD-11450

Formed in:
- L-Fucose + Myxol <=> H2O + myxol-2' fucoside (rxn21000)
- Myxol + GDP-beta-L-fucose <=> GDP + H+ + myxol-2' fucoside (rxn47537)